Organism: Nematostella vectensis (Starlet sea anemone)

Sub-pathway: phosphatidylethanolamine from ethanolamine
Step 1 of 3: Probable ethanolamine kinase, gene etnk, UniProt A7SK27, EC 2.7.1.82
  ethanolamine + ATP = phosphoethanolamine + ADP + H(+) [RHEA:13069]
  Location: Cytoplasm

Pathway: phosphatidylethanolamine biosynthesis (phospholipid metabolism) in Nematostella vectensis (Starlet sea anemone).
